Relations of Homo sapiens SLC12A8 in Comparative Toxicogenomics Database, through Pathway Commons
Gene-to-gene relations here were derived automatically, often by joining two papers through a shared chemical. They need not mean that one gene acts on the other.

SLC12A8 is affected by 17beta-estradiol [PMID 19167446, 31614463]; CGP 52608 [PMID 28238834]; Enterolactone [PMID 19167446]; FR900359 [PMID 37730182]; N(alpha)-methyl-L-tryptophan [PMID 31054353]; aflatoxin B1 [PMID 30157460]; aristolochic acid A [PMID 33212167]; benzo[a]pyrene [PMID 27901495, 32234424]; bisphenol A [PMID 29275510, 30816183, 31601247, 37894381]; cadmium atom [PMID 35301059]; cadmium dichloride [PMID 25596134]; chloroacetaldehyde [PMID 25596134]; chromium(6+) [PMID 30690063]; cidofovir anhydrous [PMID 25596134]; cisplatin [PMID 25596134, 27392435]; clodronic acid [PMID 25596134]; coumestrol [PMID 19167446]; cyclosporin A [PMID 20106945, 25596134]; dioxygen [PMID 25596134]; doxorubicin [PMID 29803840]; entinostat [PMID 27188386]; fulvestrant [PMID 31601247]; gallic acid [PMID 34408198]; hydrogen peroxide [PMID 18951874]; ifosfamide [PMID 25596134].
SLC12A8 is affected by lead diacetate [PMID 22839698]; nickel atom [PMID 25583101]; paracetamol [PMID 29067470]; potassium chromate [PMID 22714537]; sodium arsenite [PMID 22714537]; sulforaphane [PMID 31838189]; sunitinib [PMID 31533062]; temozolomide [PMID 31758290]; theophylline [PMID 18951874]; valproic acid [PMID 23179753, 25979313, 27188386, 29154799].
SLC12A8 is in a complex with RORA.